Organism: Homo sapiens
Source: scConnect, family

Members (4):
- NOTCH1, NOTCH2, NOTCH3, NOTCH4

Category: Notch receptors